MNXR168654: reaction in the MetaNetX namespace

Reaction: (11Z)-eicosenoate + sphinganine = N-(11Z-eicosenoyl)-sphinganine + H2O
Mass and charge balanced.

The same reaction in each source database:
- Rhea 45360: N-(11Z-eicosenoyl)-sphinganine + H2O = (11Z)-eicosenoate + sphinganine
